Pathway: L-histidine degradation into L-glutamate
Organism: Psychrobacter sp. (strain PRwf-1)

Class: Amino-acid degradation

Sub-pathway: N-formimidoyl-L-glutamate from L-histidine
Step 1 of 3: Histidine ammonia-lyase, gene hutH (PsycPRwf_0850), UniProt A5WDR1, EC 4.3.1.3
  L-histidine = trans-urocanate + NH4(+) [RHEA:21232]
  Location: Cytoplasm
  Evidence for the pathway: by sequence model
